L-histidine biosynthesis in Thermococcus kodakarensis (strain ATCC BAA-918 / JCM 12380 / KOD1) (Pyrococcus kodakaraensis (strain KOD1))

Class: Amino-acid biosynthesis

Sub-pathway: L-histidine from 5-phospho-alpha-D-ribose 1-diphosphate
Step 1 of 9: ATP phosphoribosyltransferase, gene hisG (TK0243), UniProt Q5JFR6, EC 2.4.2.17
  1-(5-phospho-beta-D-ribosyl)-ATP + diphosphate = 5-phospho-alpha-D-ribose 1-diphosphate + ATP [RHEA:18473]
  Location: Cytoplasm
  Function: Catalyzes the condensation of ATP and 5-phosphoribose 1-diphosphate to form N'-(5'-phosphoribosyl)-ATP (PR-ATP). Has a crucial role in the pathway because the rate of histidine biosynthesis seems to be controlled primarily by regulation of HisG enzymatic activity.
  Evidence for the pathway: by sequence model
Step 4 of 9: 1-(5-phosphoribosyl)-5-[(5-phosphoribosylamino)methylideneamino] imidazole-4-carboxamide isomerase, gene hisA (TK0247), UniProt Q5JFU9, EC 5.3.1.16
  1-(5-phospho-beta-D-ribosyl)-5-[(5-phospho-beta-D-ribosylamino)methylideneamino]imidazole-4-carboxamide = 5-[(5-phospho-1-deoxy-D-ribulos-1-ylimino)methylamino]-1-(5-phospho-beta-D-ribosyl)imidazole-4-carboxamide [RHEA:15469]
  Location: Cytoplasm
  Evidence for the pathway: by sequence model
Step 5 of 9: Imidazole glycerol phosphate synthase subunit HisF, gene hisF (TK0248), UniProt Q5JFU8, EC 4.3.2.10
  5-[(5-phospho-1-deoxy-D-ribulos-1-ylimino)methylamino]-1-(5-phospho-beta-D-ribosyl)imidazole-4-carboxamide + L-glutamine = D-erythro-1-(imidazol-4-yl)glycerol 3-phosphate + 5-amino-1-(5-phospho-beta-D-ribosyl)imidazole-4-carboxamide + L-glutamate + H(+) [RHEA:24793]
  Location: Cytoplasm
  Function: IGPS catalyzes the conversion of PRFAR and glutamine to IGP, AICAR and glutamate. The HisF subunit catalyzes the cyclization activity that produces IGP and AICAR from PRFAR using the ammonia provided by the HisH subunit.
  Evidence for the pathway: by sequence model
Step 5 of 9: Imidazole glycerol phosphate synthase subunit HisH, gene hisH (TK0246), UniProt Q5JFV0, EC 4.3.2.10, 3.5.1.2
  5-[(5-phospho-1-deoxy-D-ribulos-1-ylimino)methylamino]-1-(5-phospho-beta-D-ribosyl)imidazole-4-carboxamide + L-glutamine = D-erythro-1-(imidazol-4-yl)glycerol 3-phosphate + 5-amino-1-(5-phospho-beta-D-ribosyl)imidazole-4-carboxamide + L-glutamate + H(+) [RHEA:24793]
  L-glutamine + H2O = L-glutamate + NH4(+) [RHEA:15889]
  Location: Cytoplasm
  Evidence for the pathway: by sequence model
Step 7 of 9: Histidinol-phosphate aminotransferase, gene hisC (TK0250), UniProt Q5JFU6, EC 2.6.1.9
  L-histidinol phosphate + 2-oxoglutarate = 3-(imidazol-4-yl)-2-oxopropyl phosphate + L-glutamate [RHEA:23744]
  Cofactors: pyridoxal 5'-phosphate
  Evidence for the pathway: by sequence model
Step 9 of 9: Histidinol dehydrogenase, gene hisD (TK0244), UniProt Q5JFR5, EC 1.1.1.23
  L-histidinol + 2 NAD(+) + H2O = L-histidine + 2 NADH + 3 H(+) [RHEA:20641]
  Cofactors: Zn(2+)
  Function: Catalyzes the sequential NAD-dependent oxidations of L-histidinol to L-histidinaldehyde and then to L-histidine.
  Evidence for the pathway: by sequence model
